One subsystem of iECB_1328, a genome-scale metabolic model of Escherichia coli B str. REL606: 1 reaction and 1 gene.

1. 3-oxoadipyl-CoA thiolase, EC 2.3.1.16, 2.3.1.174
   CoA + 3-Oxoadipyl-CoA => Acetyl-CoA + Succinyl-CoA  (cytosol)
   Genes: yqeF

Subsystem: Benzoate degradation